Organism: Staphylococcus aureus (strain Mu50 / ATCC 700699)

Sub-pathway: (R)-pantoate from 3-methyl-2-oxobutanoate
Step 1 of 2: 3-methyl-2-oxobutanoate hydroxymethyltransferase, gene panB (SAV2599), UniProt Q931E6, EC 2.1.2.11
  (6R)-5,10-methylene-5,6,7,8-tetrahydrofolate + 3-methyl-2-oxobutanoate + H2O = 2-dehydropantoate + (6S)-5,6,7,8-tetrahydrofolate [RHEA:11824]
  Cofactors: Mg(2+)
  Location: Cytoplasm
  Function: Catalyzes the reversible reaction in which hydroxymethyl group from 5,10-methylenetetrahydrofolate is transferred onto alpha-ketoisovalerate to form ketopantoate.
  Evidence for the pathway: by sequence model

Sub-pathway: beta-alanine from L-aspartate
Step 1 of 1: Aspartate 1-decarboxylase, gene panD (SAV2597), UniProt P65664, EC 4.1.1.11
  L-aspartate + H(+) = beta-alanine + CO2 [RHEA:19497]
  Cofactors: pyruvate
  Location: Cytoplasm
  Function: Catalyzes the pyruvoyl-dependent decarboxylation of aspartate to produce beta-alanine.
  Evidence for the pathway: by sequence model

Sub-pathway: (R)-pantothenate from (R)-pantoate and beta-alanine
Step 1 of 1: Pantothenate synthetase, gene panC (SAV2598), UniProt P65658, EC 6.3.2.1
  (R)-pantoate + beta-alanine + ATP = (R)-pantothenate + AMP + diphosphate + H(+) [RHEA:10912]
  Location: Cytoplasm
  Evidence for the pathway: by sequence model

Pathway: (R)-pantothenate biosynthesis (cofactor biosynthesis) in Staphylococcus aureus (strain Mu50 / ATCC 700699).
